MNXR132749: 8-demethylnovobiocic acid synthase

Reaction: diphosphate + Novobiocic acid analog + AMP = 4-hydroxy-3-methylbenzoic acid + ATP + 3-amino-4,7-dihydroxy-8-methylcoumarin
Not balanced or not checked.
EC numbers: 6.3.1.15 (8-demethylnovobiocic acid synthase)

The same reaction in each source database:
- SABIO-RK 6483: ATP + 3-Amino-4,7-dihydroxy-8-methylcoumarin + 3-Methyl-4-hydroxybenzoate = Diphosphate + AMP + Novobiocic acid analog
